Text mining of the figure suggests these Homo sapiens genes: CDH2, PDGFRB, SRC

Caption: Proposed molecular mechanism for maintenance of MSC stemness by cell–cell adhesion through cadherin. The expression of CD106 in MSCs is dependent on cell density and increases via activation of the NF-κB pathway by cell–cell adhesion with N-cadherin in cultures with high cell densities. The phosphorylation of Src kinase through the intracellular domain of N-cadherin plays an important role in the upregulation of CD106. In the MSC intracellular signaling pathway, Src tyrosine kinase and PDGFRβ are ligand-independently activated by N-cadherin through cell–cell adhesion.
Paper: Two novel mechanisms for maintenance of stemness in mesenchymal stem cells: SCRG1/BST1 axis and cell–cell adhesion through N-cadherin. Naoyuki Chosa, et al. Jpn Dent Sci Rev. 2018 Feb;54(1):37-44. PMC5884250, F2
Pathway figure: Proposed molecular mechanism for maintenance of MSC stemness by cell–cell adhesion through cadherin
